# (20S)-Ginsenoside Rh2
KEGG compound C22128

[Properties]
- Formula: C36H62O8
- Exact mass: 622.4445
- Mol weight: 622.87

[Reactions]
- UDP-glucose + Protopanaxadiol <=> UDP + (20S)-Ginsenoside Rh2 (R12383, EC 2.4.1.364)
- UDP-glucose + (20S)-Ginsenoside Rh2 <=> UDP + Ginsenoside Rg3 (R12385, EC 2.4.1.365)

[Pathways]
- Biosynthesis of various plant secondary metabolites (map00999)
- Biosynthesis of secondary metabolites (map01110)

[Classification]
- Lipids > PR  Prenol lipids > PR01 Isoprenoids > PR0106 C30 isoprenoids (triterpenes) > PR010608 Dammarane triterpenoids
- Dietary phytochemicals [br08012.html] > Other phytochemicals

[Cross-references]
- CAS: 78214-33-2
- PubChem: 405226320
- LIPIDMAPS: LMPR0106080018
